Caption: Possible signaling pathways by which CHK1 inhibitors activate ERK, and mechanisms by which MEK1/2 and SRC inhibitors potentiate CHK1 inhibitor lethality. CHK1 inhibitors through mechanisms not fully understood causes activation of the ERK1/2 pathway downstream of RAS. SRC kinases can increase ERK1/2 activity both by promoting RAS activation and also downstream of RAS at the level of RAF-1 tyrosine phosphorylation. Inhibition of either MEK1/2 disrupts this activation of ERK1/2 leading to tumor cell death.
Paper: Enhancing CHK1 inhibitor lethality in glioblastoma. Yong Tang, et al. Cancer Biol Ther. 2012 Apr 1;13(6):379-388. PMC3341214, F6
Pathway figure: Possible signaling pathways by which CHK1 inhibitors activate ERK, and mechanisms by which MEK1/2 and SRC inhibitors potentiate CHK1 inhibitor lethality
